Complex: POSH complex (CD4+ T cells)
Organism: Mus musculus
Source: CORUM 5.0

Subunits:
1. Map2k7
2. Map3k7
3. Mapk8
4. Mapk8ip1
5. Mapk9
6. Rac2
7. Sh3rf1